Caption: Pathways by which prospective immigrant dogs and cats can enter Britain, with or without rabies infection, accounting for all relevant control measures and points of interception. Each branching point indicates—in chronological sequence—the dichotomies rabies infected/uninfected, checked/not checked, quarantined/not quarantined and legal/illegal. Six possible outcomes are captured in the boxes at the foot of the diagram. Knowing the number of prospective immigrants (top), and the proportion that travel down each pathway, we can calculate the risk of a rabid animal entering Britain (GB) and escaping all checks and detection in quarantine (by either of the two routes marked in grey) [].
Paper: National and international policies to mitigate disease threats. Christopher Dye. Philos Trans R Soc Lond B Biol Sci. 2012 Oct 19;367(1604):2893-2900. PMC3427563, F1
Pathway figure: Pathways by which prospective immigrant dogs and cats can enter Britain, with or without rabies infection, accounting for all relevant control measures and points of interception
